One subsystem of Feist2007_EcMetabol_flux1 (BioModels MODEL3023609334), a genome-scale metabolic model of Escherichia coli: 13 reactions and 24 genes.

reaction | equation | compartment | EC | gene rule | PMID
alanyl aminopeptidase cys gly | Cys Gly + H2O -> L Cysteine + Glycine | cytosol | 3.4.11.2 | pepN [b0932] or pepD [b0237] or pepA [b4260] or pepB [b2523] | -
Cysteine Desulfhydrase | L Cysteine + H2O -> Hydrogen sulfide + Ammonium + Pyruvate | cytosol | 4.1.99.1 | tnaA [b3708] or metC [b3008] | -
cysteine synthase | O Acetyl L serine + Hydrogen sulfide -> Acetate + L Cysteine + H | cytosol | 2.5.1.47, 2.5.1.65 | cysK [b2414] or cysM [b2421] | -
D cysteine desulfhydrase | D Cysteine + H2O -> Hydrogen sulfide + Ammonium + Pyruvate | cytosol | 4.4.1.15 | dcyD [b1919] | -
L cysteine sulfinic acid desulfurase | 3 Sulfino L alanine + 2 H -> L Alanine + sulfur dioxide | cytosol | 4.1.1.12 | csdA [b2810] | -
3 mercaptopyruvate sulfurtransferase | Hydrogen cyanide CHN + Mercaptopyruvate -> H + Pyruvate + Thiocyanate CNS | cytosol | 2.8.1.2 | sseA [b2521] | -
Sulfate adenyltransferase | ATP + GTP + H2O + Sulfate -> Adenosine 5 phosphosulfate + GDP + Phosphate + Diphosphate | cytosol | 2.7.7.4 | cysN [b2751] and cysD [b2752] | -
adenylyl sulfate kinase | Adenosine 5 phosphosulfate + ATP -> ADP + H + 3 Phosphoadenylyl sulfate | cytosol | 2.7.1.25 | cysC [b2750] | -
phosphoadenylyl sulfate reductase thioredoxin | 3 Phosphoadenylyl sulfate + Reduced thioredoxin -> 2 H + Adenosine 3 5 bisphosphate + Sulfite + Oxidized thioredoxin | cytosol | 1.8.4.8 | (cysH [b2762] and trxC [b2582]) or (cysH [b2762] and trxA [b3781]) | -
3 5 bisphosphate nucleotidase | H2O + Adenosine 3 5 bisphosphate -> AMP + Phosphate | cytosol | 3.1.3.7 | - | -
sulfite reductase NADPH2 | 5 H + 3 Nicotinamide adenine dinucleotide phosphate reduced + Sulfite -> 3 H2O + Hydrogen sulfide + 3 NADP+ | cytosol | 1.8.2.2 | cysI [b2763] and cysJ [b2764] | -
phosphoadenylyl sulfate reductase glutaredoxin | glutaredoxin reduced + 3 Phosphoadenylyl sulfate -> glutaredoxin oxidized + 2 H + Adenosine 3 5 bisphosphate + Sulfite | cytosol | 1.8.4.8 | (cysH [b2762] and grxA [b0849]) or (cysH [b2762] and grxB [b1064]) or (cysH [b2762] and grxD [b1654]) or (cysH [b2762] and grxC [b3610]) | -
serine O acetyltransferase | Acetyl CoA + L Serine <-> O Acetyl L serine + CoA | cytosol | 2.3.1.30 | cysE [b3607] | -

Subsystem: Cysteine Metabolism